EC 4.2.99.23: tuliposide B-converting enzyme (BRENDA)
Reaction: 6-tuliposide B = tulipalin B + D-glucose
Class: Lyases > Carbon-oxygen lyases > Other carbon-oxygen lyases
Synonyms: PosB-converting enzyme, TCEB, TCEB1, tuliposide B-converting enzyme

Nomura, T.; Murase, T.; Ogita, S.; Kato, Y. Molecular identification of tuliposide B-converting enzyme: a lactone-forming carboxylesterase from the pollen of tulip (2015), Plant J., 83, 252-262.
Organisms: Tulipa gesneriana
Protein: cultivar Murasakizuisho
Natural substrates and products: 6-tuliposide B -> tulipalin B + D-glucose (preferred substrate)
Substrates and products: 6-tuliposide A -> tulipalin A + D-glucose (the activities of isoforms 1, 2 and 3 towards 6-tuliposide A are 0.41, 1.8, and 1.8% of those towards P6-tuliposide B, respectively)
Inhibitors (-): Ag+; Cu2+; Fe2+; Hg2+; phenylmethylsulfonyl fluoride (2 mM inhibits the activity of isoforms 1, 2 and 3 by 89, 99.7 and 90.2%, respectively); V3+
KM: 1.3 mM for 6-tuliposide A (isoform 2, pH and temperature not specified in the publication); 1.8 mM for 6-tuliposide A (isoform 1, pH and temperature not specified in the publication); 3 mM for 6-tuliposide A (isoform 3, pH and temperature not specified in the publication); 7.4 mM for 6-tuliposide B (isoform 3, pH and temperature not specified in the publication); 8.7 mM for 6-tuliposide B (isoform 2, pH and temperature not specified in the publication); 9.5 mM for 6-tuliposide B (isoform 1, pH and temperature not specified in the publication)
Localisation: plastid
Source tissue: pollen (the enzyme is specifically expressed in the pollen grains, but not in the anther cells); stamen
Subunits: homodimer (2 * 47000, isoform 1, 2, and 3, SDS-PAGE)
Molecular weight: 47000 Da (2 * 47000, isoform 1, 2, and 3, SDS-PAGE); 92000 Da (isoform 2, gel filtration); 93000 Da (isoform 3, gel filtration); 99000 Da (isoform 1, gel filtration)
pH optimum: 7-7.5
Temperature optimum: 30-40 °C
pH stability: 4.5-10 (isoforms 1, 2 and 3 are stable in the pH range of 4.5-10.0)
Thermal stability: 45-50 °C (the stable temperatures of the enzymes are up to 45°C for isoforms 1 and 2, and 50°C for isoform 3)
Cloning: expressed in Escherichia coli Rosetta 2 (DE3) cells
Purification: butyl-Toyopearl column chromatography, DEAE-Toyopearl column chromatography, Resource Q column chromatography, and Superdex 75 gel filtration
Names used: PosB-converting enzyme; TCEB; TCEB1; tuliposide B-converting enzyme

Nomura, T.; Ogita, S.; Kato, Y. One-step enzymatic synthesis of 1-tuliposide a using tuliposide-converting enzyme (2018), Appl. Biochem. Biotechnol., 188, 12-28.
Organisms: Tulipa gesneriana
Protein: TCEA1 (I4DST8)
Natural substrates and products: 6-tuliposide B -> tulipalin B + D-glucose; tuliposide F -> (3R)-3-hydroxy-2-methylidenecyclopentan-1-one + 1-tuliposide A
Substrates and products: 1,6-tuliposide D -> tulipalin A + 1-tuliposide A (i.e. PosD, the enzyme catalyzes intramolecular transesterification, PosD is a 1,6-diacyl-glucose type of Pos, the enzyme shows 4.3% activity with PosD compared to 6-PosB); 6-tuliposide A -> tulipalin A + D-glucose (i.e. 6-PosA, a monoacyl-glucose type of Pos, the enzyme catalyzes intramolecular transesterification, the enzyme shows 0.72% activity with 6-PosA compared to 6-PosB); 6-tuliposide B -> tulipalin B + D-glucose (i.e. 6-PosB, a monoacyl-glucose type of Pos, the enzyme catalyzes intramolecular transesterification, best substrate); 6-PosB is chemically labile, and they can be spontaneously converted to PaB in neutral to weakly basic conditions in vitro. 1-Tuliposide A (1-PosA) is no substrate; tuliposide F -> (3R)-3-hydroxy-2-methylidenecyclopentan-1-one + 1-tuliposide A (i.e. PosF, the enzyme catalyzes intramolecular transesterification, PosF is a 1,6-diacyl-glucose type of Pos, the enzyme shows 59% activity with PosF compared to 6-PosB, the configuration at the C-3' position of the substrate PosF is S-form)
KM: Michaelis-Menten kinetics; 1.2 mM for 1,6-tuliposide D (recombinant enzyme, pH 6.5, 22°C); 2.2 mM for tuliposide F (recombinant enzyme, pH 6.5, 22°C); 3 mM for 6-tuliposide A (recombinant enzyme, pH 6.5, 22°C); 6.8 mM for 6-tuliposide B (recombinant enzyme, pH 6.5, 22°C)
kcat: 8.7 s-1 for 6-tuliposide A (recombinant enzyme, pH 6.5, 22°C); 35 s-1 for 1,6-tuliposide D (recombinant enzyme, pH 6.5, 22°C); 580 s-1 for tuliposide F (recombinant enzyme, pH 6.5, 22°C); 2000 s-1 for 6-tuliposide B (recombinant enzyme, pH 6.5, 22°C)
kcat/KM: 2.9 mM-1 s-1 for 6-tuliposide A (recombinant enzyme, pH 6.5, 22°C); 29 mM-1 s-1 for 1,6-tuliposide D (recombinant enzyme, pH 6.5, 22°C); 260 mM-1 s-1 for tuliposide F (recombinant enzyme, pH 6.5, 22°C); 290 mM-1 s-1 for 6-tuliposide B (recombinant enzyme, pH 6.5, 22°C)
Specific activity: 5.3 µmol/min/mg (recombinant enzyme, substrate 6-tuliposide A, pH 6.5, 22°C); 32 µmol/min/mg (recombinant enzyme, substrate 1,6-tuliposide D, pH 6.5, 22°C); 440 µmol/min/mg (recombinant enzyme, substrate tuliposide F, pH 6.5, 22°C); 740 µmol/min/mg (recombinant enzyme, substrate 6-tuliposide B, pH 6.5, 22°C)
Function: physiological function (tuliposide A converting enzyme (TCEA) and tuliposide B-converting enzyme (TCEB) catalyze intramolecular transesterification of 6-PosA and 6-PosB to form the corresponding lactones, PaA and PaB, respectively, and D-glucose. 6-PosA and 6-PosB serve as precursors of the corresponding alpha-methylene-gamma-butyrolactones, tulipalins A (PaA) and B (PaB), respectively, which are formed from the acyl group at the C-6 position. The 1alpha- and 1beta-anomers exist for 6-PosA/6-PosB and both anomers serve as substrates for TCEs. TCEA and TCEB catalyze the formation of PaA/1-PosA and PaB/1-PosA from PosD and PosF, respectively, by acting on the 6-acyl group of PosD and PosF. Neither enzyme acts on the 1-acyl group of PosD, PosF, or 1-PosA. Although intact tulip tissues constitutively accumulate large amounts of 6-Pos, biologically active PaA and PaB are far less abundant and are sometimes barely detectable, PaA and PaB are hardly detectable in intact plants. PaA and PaB respectively show antifungal and antibacterial activities, they are considered to be key secondary metabolites in the chemical defense of tulip, while 6-PosA and 6-PosB are considered to be storage forms of PaA and PaB, respectively. Enzyme TCEB shows lower overall activity than enzyme TCEA)
Localisation: chloroplast
Source tissue: leaf; pollen; root
Subunits: homodimer
pH optimum: 6.5 (assay at)
Temperature optimum: 22 °C (assay at room temperature)
Cloning: gene TgTCEB1, recombinant expression of the wild-type enzyme in Escherichia coli strain Rosetta 2 (DE3)/pET28a
Purification: recombinant wild-type enzyme from Escherichia coli strain Rosetta 2 (DE3)/pET28a
Names used: Pos-converting enzyme; PosB-converting enzyme; TCEB; TgTCEB1; tuliposide B converting enzyme; tuliposide-converting enzyme

Nomura, T. Function and application of a non-ester-hydrolyzing carboxylesterase discovered in tulip (2017), Biosci. Biotechnol. Biochem., 81, 81-94 .
Organisms: Tulipa gesneriana
Reaction and mechanism: 6-tuliposide B = tulipalin B + D-glucose (putative reaction mechanism of TCE enzymes, overview. The reaction begins with a nucleophilic attack by the catalytic Ser, whose hydroxyl group is activated by the charge relay of the catalytic triad, on the carbonyl carbon of 6-Pos. This is followed by the formation of a tetrahedral intermediate, which is stabilized by the oxyanion hole structure contributed by the two Gly residues of the HGG motif. Then, following the elimination of glucose, the acyl-enzyme complex is formed, and an intramolecular nucleophilic attack by a terminal hydroxyl group of 6-Pos, but not by water, occurs. This nucleophilic attack results in the formation of the five-membered ring structure of Pa. If the acylenzyme complex is subjected to a nucleophilic attack by activated water, then ?-hydroxy acids are released as hydrolytic products, but this process never occurs in the TCE reactions)
Natural substrates and products: 6-tuliposide A -> tulipalin A + D-glucose (very low activity); 6-tuliposide B -> tulipalin B + D-glucose; TCE enzymes are lactone-forming enzymes and a non-ester-hydrolyzing carboxylesterase, and specifically catalyze intramolecular transesterification, but not hydrolysis
Substrates and products: 6-tuliposide A -> tulipalin A + D-glucose (i.e. 6-PosA, enzyme TCEB shows 0.4-2.0% activity with 6-PosA compared to 6-PosB); 6-tuliposide B -> tulipalin B + D-glucose (i.e. 6-PosB, preferred substrate); enzme TCEB preferentially catalyzes the conversion of 6-PosB to PaB, and catalyzes intramolecular transesterification of 6-tuliposide B (6-PosB) to form tulipalins B (PaB), but neither the hydrolysis of 6-Pos nor Pa. 1alpha- and 1beta-anomers exist for 6-PosB, and both anomers serve as substrates for TCEB. All three TCEB isoforms preferentially catalyze the conversion of 6-PosB to PaB, with about 0.4-2% activities toward 6-PosA
Inhibitors (-): phenylmethylsulfonyl fluoride (remarkably reduces the activity of the native enzyme purified from tulip)
Function: evolution (TCE enzymes belong to the carboxylesterase family in the alpha/beta-hydrolase fold superfamily, and specifically catalyze intramolecular transesterification, but not hydrolysis, functional diversity of carboxylesterases and related alpha/beta-hydrolase enzymes and proteins in plants, overview. TgTCEA1 and TgTCEB1 polypeptides show 52% identity to each other and approximately 40-45% identities to the sequences annotated as plant carboxylesterases. TgTCEs catalyze only intramolecular transesterification, while other plant carboxylesterases catalyze the hydrolysis of carboxylic esters to form carboxylic acids and alcohols. TgTCE polypeptides have sequence motifs typical of class I carboxylesterases in the alpha/beta-hydrolase fold superfamily, including the HGG motif. The two Gly residues in this motif are involved in the formation of an oxyanion hole structure during the formation of the acyl-enzyme complex. The other conserved motif is the catalytic triad Ser, Asp, and His, of which the catalytic Ser is present within the conserved pentapeptide sequence Gly-X-Ser-X-Gly); physiological function (tuliposides (Pos) and tulipalins (Pa) are the major defensive secondary metabolites in tulip (Tulipa gesneriana). So far, seven analogues of Pos have been reported: 1-PosA, 1-PosB, 6-PosA, 6-PosB, PosD, PosE, and PosF, which differ in the number, position, and structure of the acyl side chain. They are categorized into monoacyl-glucose type (1-Pos and 6-Pos) and 1,6-diacyl-glucose type (PosD, PosE, and PosF), overview. The tuliposide-converting enzyme (TCE), a non-ester-hydrolyzing carboxylesterase, catalyzes the conversion of major defensive secondary metabolites, tuliposides, to antimicrobial tulipalins. PaA has been shown to have potent insecticidal activity against several insect pests, such as Thrips palmi. PaA functions as an antifungal agent rather than an antibacterial agent, and vice versa for PaB. Enzyme-mediated activation of postinhibitins)
Localisation: chloroplast (the enzyme's transit peptide functions as a plastid-sorting signal for mature TCE polypeptides)
Source tissue: constitutive enzyme expression. The TCEs and 6-Pos are well separated by spatial compartmentation in intact tulip cells; pollen
Post-translational modification: proteolytic modification (comparison of the full-length TgTCE polypeptides with the N-termini of the corresponding native TCEs purified from tulip tissues indicated that the enzymes are translated as precursor polypeptides before being processed to mature polypeptides via cleavage of the N-terminal transit peptides)
Variants: enzyme immobilization of TCEB for improved synthesis of PaB, overview
Subunits: homodimer
Cloning: gene TgTCEB1, sequence comparisons and unrooted phylogenetic tree, functional recombinant expression of the mature dimeric enzyme in Escherichia coli. Although the recombinant enzyme is functionally expressed as N-terminal His-tagged protein, removal of the vector-derived sequence including His-tag by protease treatment almost doubles its activity, allowing for accurate assessment of enzyme characteristics. Recombinant transient expression of GFP-tagged N-terminal transit peptides of TCEB in onion epidermal cell plastids
Purification: native enzyme from pollen grains
Application: synthesis (PaA and PaB are considered to be useful natural products with potential applications as synthetic intermediates in the production of several bioactive compounds, antimutagenic agents, insect repellents, and as monomers of functional biobased polymers, application of TCE to produce PaB, overview)
Names used: 6-PosB-converting enzyme; ignition enzyme; non-ester-hydrolyzing TCE; PosB-converting enzyme; TCE; TCEB; TCEB1; tuliposide-converting enzyme